Reaction: 2-Aminobenzoyl-TYA (MNXM165849) + GT-3-nitrotyrosine (MNXM167878) = 2-Aminobenzoyl-TYAGT-3-nitrotyrosine (MNXM165850) + H2O (WATER)
Not balanced or not checked.
Compounds:
- 2-Aminobenzoyl-TYA (MNXM165849; sabiorkM:26032)
- GT-3-nitrotyrosine (MNXM167878; sabiorkM:26033)
- 2-Aminobenzoyl-TYAGT-3-nitrotyrosine (MNXM165850; sabiorkM:26034)
- H2O (WATER; mnx:WATER), H2O, charge 0, SMILES [H]O[H]

The same reaction in each source database:
- SABIO-RK: H2O + 2-Aminobenzoyl-TYAGT-3-nitrotyrosine = 2-Aminobenzoyl-TYA + GT-3-nitrotyrosine

Names: streptopain
EC numbers: 3.4.22.10 (streptopain)
Source identifiers: SABIO-RK 10896
MetaNetX MNXR130133
